Proposed Wbp/Vim pathway for the synthesis of the linking sugars in P
Type IX Secretion System Cargo Proteins Are Glycosylated at the C Terminus with a Novel Linking Sugar of the Wbp/Vim Pathway. Paul D. Veith, et al. mBio. 2020 Sep-Oct;11(5):e01497-20. PMC7468200, F9

Proposed Wbp/Vim pathway for the synthesis of the linking sugars in P. gingivalis and T. forsythia. The Wbp pathway is modeled on the work previously published on P. gingivalis (). The new additions are the steps catalyzed by VimE, VimA, and PGN_1234 (WbpS) based on the evidence presented in this study. The function of the predicted epimerase (BFO_2566) has not been experimentally tested. The sequence of the first 4 steps catalyzed by WbpA/B/E/D is well established, but it is not known whether VimA/E are dependent on the Wbp pathway. The specificities and, hence, positions in the pathway of WbpI and WbpS are also not known.
